Curated chemical-gene interactions, Comparative Toxicogenomics Database
Organism: Mus musculus

Interactions in context:
- the compound analog inhibits the reaction [Lipopolysaccharides results in increased secretion of TNF protein] (PMID 16508180)

Compound: asperulosidic acid (MeSH C432744)
